tetramethylthiuram monosulfide
Homo sapiens, Comparative Toxicogenomics Database, MeSH C034033

Tetramethylthiuram monosulfide results in decreased activity of protein:
- TGFB1 (PMID 31652400)
